Reaction: AH2 + (S)-carvone = (1R,4S)-isodihydrocarvone + A
Not balanced or not checked.
Compounds:
- AH2 (MNXM1102421; seedM:cpd11610)
- (S)-carvone (MNXM1370993; chebi:15399), C10H14O, charge 0, SMILES C=C(C)[C@H]1CC=C(C)C(=O)C1
- (1R,4S)-isodihydrocarvone (MNXM1159; chebi:155), C10H16O, charge 0, SMILES C=C(C)[C@H]1CC[C@@H](C)C(=O)C1
- A (MNXM35; chebi:13193), H4*, charge 0, SMILES [H][*]([H])([H])[H]

The same reaction in each source database:
- ModelSEED: AH2 + (+)-(S)-Carvone = (1R,4S)-Iso-dihydrocarvone + A

Names: carvone reductase

Source identifiers: ModelSEED rxn39692
MetaNetX MNXR190326
